CDK8-CyclinC-Mediator complex
Homo sapiens, CORUM

It has been shown hat CDK8 phosphorylates the cyclin H subunit of TFIIH and inhibits its function in transcription (PMID:10993082). This explains, why the CDK8-CyclinC-Mediator complex inhibits basal and activated transcription.

Functions: nucleus; protein phosphorylation; protein modification process; negative regulation of DNA-templated transcription
Purification: anti bait coimmunoprecipitation; molecular sieving
Reference: PMID 11416138

Subunits (2):
- CCNC (cyclin C): Cyclin-C
- CDK8 (cyclin dependent kinase 8): Cyclin-dependent kinase 8
